MNXR133368: sulfite oxidase

Reaction: 2 H(+) + sulfate + 2 ferrocyanide = sulfite + 2 ferricyanide + H2O
Mass and charge balanced.
Compounds:
- H(+) (MNXM1; mnx:PROTON), H, charge 1, SMILES [H+]
- sulfate (MNXM58; chebi:16189), O4S, charge -2, SMILES O=S(=O)([O-])[O-]
- ferrocyanide (MNXM729733; chebi:5032), C6FeN6, charge -4, SMILES N#C[Fe-4](C#N)(C#N)(C#N)(C#N)C#N
- sulfite (MNXM726339; chebi:17359), O3S, charge -2, SMILES O=S([O-])[O-]
- ferricyanide (MNXM729731; chebi:5020), C6FeN6, charge -3, SMILES N#C[Fe-3](C#N)(C#N)(C#N)(C#N)C#N
- H2O (WATER; mnx:WATER), H2O, charge 0, SMILES [H]O[H]
EC numbers: 1.8.3.1 (sulfite oxidase)

The same reaction in each source database:
- SABIO-RK 7321: H2O + 2 Hexacyanoferrate(III) + Sulfite = 2 H+ + Sulfate + 2 Hexacyanoferrate(II)
